Iron-sulfur cluster biosynthesis in Vibrio parahaemolyticus serotype O3:K6 (strain RIMD 2210633)

Class: Cofactor biosynthesis

Member: Cysteine desulfurase IscS, gene iscS (VP0596), UniProt Q87S28, EC 2.8.1.7
  (sulfur carrier)-H + L-cysteine = (sulfur carrier)-SH + L-alanine [RHEA:43892]
  Cofactors: pyridoxal 5'-phosphate
  Location: Cytoplasm
  Evidence for the pathway: by sequence model
